Pathway figure: Asiatic Acid Attenuates Osteoporotic Bone Loss in Ovariectomized Mice Through Inhibiting NF-kappaB/MAPK/ Protein Kinase B Signaling Pathway
Paper: Asiatic Acid Attenuates Osteoporotic Bone Loss in Ovariectomized Mice Through Inhibiting NF-kappaB/MAPK/ Protein Kinase B Signaling Pathway. Mingming Dong, et al. Front Pharmacol. 2022;13:829741. PMC8861314, F6
Automatic matches of the figure's words to Homo sapiens gene names (unchecked): NFATC1, ACP5, CTSK, DCSTAMP
Automatic matches of the figure's words to Mus musculus gene names (unchecked): Nfatc1, Acp5, Ctsk

Caption: Proposed scheme for mechanism by which asiatic acid inhibits osteoclastogenesis. After binding to RANKL, the RANK can recruit and activate the TRAF6, the NF-κB/MAPK/Akt signaling pathway are activated, resulting in the self-amplification of NFATc1. NFATc1 regulates the expression of osteoclast specific genes, including c-fos, CTSK, Acp5, DC-stamp, and V-ATpase-D2. Our results demonstrate that AA can inhibit osteoclastogenesis by inhibiting the NF-κB/MAPK/Akt signaling pathway.
